# progestin and adipoQ receptor family member 3
KEGG ortholog K29103
Symbol: PAQR3

## Genes in model organisms
- Drosophila melanogaster (fruit fly): CG7530
- Rattus norvegicus (rat): Paqr3
